# ZNF585A (zinc finger protein 585A)

Organism: Homo sapiens
Source: CollecTRI2
Regulator class: candidate transcription cofactor
Content: signed links from curated resources and from text mining of abstracts (ExTRI2); counts in brackets are statements of an increase or a decrease

Targets with no sign in the literature, given a positive sign by the database's default rules (1):
- MAP1LC3A (microtubule associated protein 1 light chain 3 alpha): ExTRI2; PMID 37668106
